Regulated entity: USP20
Type: protein
Organism: Homo sapiens
Identifier: Q9Y2K6
Protein name: Ubiquitin carboxyl-terminal hydrolase 20

Curated causal relations that act on it:
ATR (Serine/threonine-protein kinase ATR) stabilizes USP20 by phosphorylation.
  Evidence (PMID 25355518; Homo sapiens, HEK-293 cell): USP20 phosphorylation by ATR is important for its stabilization and checkpoint activation

ATR (Serine/threonine-protein kinase ATR) down-regulates the activity of USP20 by phosphorylation.
  Evidence (PMID 25355518; Homo sapiens): On the other hand, USP20 is phosphorylated by ATR, which disrupts the interaction between USP20 and HERC2, resulting in USP20 stabilization. USP20 phosphorylation by ATR is important for its stabilization and checkpoint activation.

PRKACA (cAMP-dependent protein kinase catalytic subunit alpha) destabilizes USP20 by phosphorylation at Ser333 (RMKDRKFsWGQQRTN).
  Evidence (PMID 25666616; Chlorocebus aethiops, COS-7 cell; done): Upon β2AR activation, a specific isoform of the second messenger cAMP-dependent protein kinase A (PKAα) rapidly phosphorylates USP20 on serine 333 located in its unique insertion domain. This phosphorylation of USP20 correlates with a characteristic SDS-PAGE mobility shift of the protein, blocks its deubiquitinase activity, promotes its dissociation from the activated β2AR complex, and facilitates trafficking of the ubiquitinated β2AR to autophagosomes, which fuse with lysosomes to form autolysosomes where receptors are degraded.

HERC2 (E3 ubiquitin-protein ligase HERC2) destabilizes USP20 by polyubiquitination.
  Evidence (PMID 25355518; in vitro): USP20 is regulated by HERC2 following DNA damage or replication stress.The HECT domain of WT HERC but not the catalytic inactive mutant (CA) ubiquitinated USP20 in vitro (Figure (Figure4G).4G). Taken together, these results suggested that HERC2 functions as an E3 ligase of USP20 and negatively regulates USP20 in unstressed cells.

VCB-Cul2 (complex: VHL, RBX1, CUL2, ELOC, ELOB) destabilizes USP20 by polyubiquitination.
  Evidence (PMID 12056827; Chlorocebus aethiops, COS-7 cell): VDU1 and VDU2 could be important substrates of pVHL E3 ligase complex. Finally, we demonstrate that VDU2 can also be ubiquitinated and degraded in a pVHL-dependent manner.pVHL mediates the degradation of hVDU2 by proteasome. we have demonstrated that both VDU1 and VDU2 also bind to the β-domain of pVHL and several naturally occurring mutations in the β-domain disrupt the interaction between VDU1/VDU2 and pVHL. If pVHL is mutated either in the α-domain or β-domain, VDU1 and VDU2 would not be ubiquitinated and degraded properly. This could lead to accumulation of these two proteins in the cells. Together, our results suggest that VDU1 and VDU2 might be relevent to pVHL-related tumorigenesis.

HERC2 (E3 ubiquitin-protein ligase HERC2) down-regulates the quantity of USP20 by ubiquitination.
  Evidence (PMID 25326330; Homo sapiens): HERC2 promotes USP20 degradation. Under unperturbed condition, HERC2 ubiquitinates USP20 and promotes ubiquitination mediated proteasomal degradation of USP20, regulating the status of K48 linked polyubiquitination of CLASPIN and ensuring appropriate protein levels of CLASPIN during the S-phase.